Organism: Escherichia coli K-12
Assembly: Heteropentamer

Components:
metQ (D-methionine-binding lipoprotein MetQ, UniProt P28635), 1 copy
metN (Methionine import ATP-binding protein MetN, UniProt P30750), 2 copies
metI (D-methionine transport system permease protein MetI, UniProt P31547), 2 copies

Ligands: methionine (CHEBI:16811)
EC: 7.4.2.11
Rhea reactions: RHEA:29779
PDB structures: 6cvl
Evidence: physical interaction evidence used in manual assertion (ECO:0000353); intact:EBI-15837607
References: PMID 18634750, PMID 30352853

Complex: Methionine ABC transporter complex
Complex Portal accession: CPX-2114
Also called: MetNIQ complex

High affinity methionine transporter. Member of the ATP-binding cassette (ABC) superfamily of transporters, prokaryote-type (PK-type) subfamily.

Properties: ATP-binding cassette (ABC) transporters are integral membrane proteins that actively transport molecules across the lipid membrane against a concentration gradient, using the energy derived from the hydrolysis of ATP. ABC transporters are composed of two transmembrane domains (TMDs) which are the integral membrane proteins and two nucleotide binding domain (NBDs) proteins associated with the TMDs on one side of the membrane. The TMDs form the transport channel and consist of several membrane-spanning alpha-helices. The NBDs bind and hydrolyse ATP. ATP binding induces conformational changes in the NBDs, forcing them into closer contact and forming the characteristic nucleotide sandwich dimer. This then causes a conformational change in the TMDs which results in the opening of the transport channel. The PK-type ABC transporters are importers that require additional periplasmic binding proteins to recruit substrates from the extracellular space and deliver them to the core transporter. Typically each component in PK-type ABC transporters is a separate protein, arising from an individual gene in an operon coding for the complete transporter.

Gene Ontology: membrane (GO:0016020); methionine transmembrane transporter activity (GO:0043865); ATP-dependent methionine-importing complex (GO:1990197); methionine import across plasma membrane (GO:1903692); ATP binding (GO:0005524); ATPase-coupled transmembrane transporter activity (GO:0042626)